Organism: Campylobacter jejuni (strain RM1221)

Member: 2-dehydro-3-deoxyphosphooctonate aldolase, gene kdsA (CJE0433), UniProt Q5HW83, EC 2.5.1.55
  D-arabinose 5-phosphate + phosphoenolpyruvate + H2O = 3-deoxy-alpha-D-manno-2-octulosonate-8-phosphate + phosphate [RHEA:14053]
  Location: Cytoplasm
  Evidence for the pathway: by sequence model

Pathway: lipopolysaccharide biosynthesis (bacterial outer membrane biogenesis) in Campylobacter jejuni (strain RM1221).
